Stimulation, TLR7/8
Key event 1706, AOP-Wiki

Level of organisation: Molecular
Downstream events: Increase, IL-23 from matured dendritic cells

Part of:
- Stimulation of TLR7/8 in dendric cells leading to Psoriatic skin disease (AOP 313, as molecular initiating event)

How it works:
Toll-like receptors (TLRs) are members of interleukin-1 (IL-1) receptor/TLR superfamily, as they share the intracellularToll-IL-1 receptor (TIR) domain with the IL-1 receptor.
Toll-like receptor (TLR) 7 and TLR8 is known to mediate the recognition of guanosine- and uridine-rich single-stranded RNA (ssRNA) derived from ssRNA viruses and synthetic antiviral imidazoquinoline components specifically that lead to activation of sequential signalling pathway (Akira et al. 2006, Blasius and Beutler. 2010). They also mediate the recognition of self RNA that is released from dead or dying cellsand activation of Myeloid differentiation primary response 88 (MyD88)-dependent signals can occur that leads to inflammation process as well as ssRNA derived from viruses.
TLR7 are exclusively expressed in plasmacytoid DCs (pDCs), which have the capacity to secrete vast amounts of type I interferon (IFN) in rapid response to viral infection (Gilliet et al. 2008, Reizis et al. 2011). TLR8 is express in various tissues, with its highest expression in monocytes. Myeloid DCs (mDCs) also express TLR8 in human (Iwasaki and Medzhitov. 2004). Thus, TLR8 ligands can directly activate mDCs via TLR8. TLR8 signalling activates mDCs to secrete TNF-α and IL-6 (Ganguly et al. 2009). TLR7 and TLR8 are localize in the endoplasmic reticulum of expressing cells (Lai et al. 2017).
Human TLR7 (hTLR7) and human TLR8 (hTLR8) contain 1049 and 1041 amino acid residues, respectively with molecular weight of 120.9 kDa and 119.8 kDa, respectively (Chuang and Ulvitch. 2000). The full-length hTLR7 protein includes a signal peptide of 26 amino acids (1–26 aa). The mature hTLR7 protein ectodomain, trans-membrane, and TIR domain are composite structure of 27–839, 840–860, and 889–1,036 amino acids, respectively (Gupta et al. 2016).
hTLR7 and hTLR8 form a subfamily of proteins that each contain an extracellular domain of >800 residues and share functional and structural features. hTLR7 and hTLR8 contains 27 and 26 leucine-rich repeats (LRRs), which is the largest number of LRRs among TLRs whose structures have been reported (Tanji et al. 2013).
As mentioned above, TLR7 and TLR8 are localize in the endoplasmic reticulum of expressing cells. They are deliver to the endosomes by interacting UNC93B1, which is a 12 membrane-spanning protein (Kawai and Akira. 2011, Itoh et al. 2011). After the trafficking, they initiate cellular responses upon their activation by pathogen-associated molecular patterns (PAMPs) and damage-associated molecular patterns (DAMPs) (Lai et al. 2017).
Structural characterization was conducte with recombinant TLR7 from monkey (Macaca mulatta; 96.8% sequence identity with human TLR7) expressed in Drosophila S2 cells (Zhang et al. 2016). Rhesus TLR7 exists as a monomer in the absence of ligands. This TLR7 is activate by dimerization triggered by guanosine and uridine-containing ssRNA, which are degradation products of ssRNA, synergistically. Specifically, this TLR7 molecule has two ligand-binding sites. The first site conserved in TLR7 and TLR8 is use for small ligand-binding essential for its activation. The second site spatially distinct from that of TLR8 is use for ssRNA-binding that enhances the affinity of the first-site ligands. The first site preferentially recognize guanosine and the second site specifically bound to non-terminal uridine in ssRNA which have more than 3 bases. Rhesus TLR7 is also activate by dimerization induced by resiquimod alone, which is bound to only the first site (Zhang et al. 2016).
In contrast, hTLR8 exists as preformed dimer before ligand recognition. hTLR8 molecule has two ligand-binding sites as well as TLR7. The first site preferentially recognize uridine and second site recognize short-oligonucleotide. hTLR8 transforms into activated form upon binding of these two degradation products of ssRNA. hTLR8 is also activated by transformation induced by resiquimod alone, which is bound to only the first site (Tanji et al. 2015).
The key residues involved in TLR7 dimerization are LYS410, ASN503, SER504, GLY526, ASN527, SER530, THR532, ARG553, and TYR579 (Gupta et al. 2016).
Cellular signalling initiated by TLR7 activation with ssRNA in pDC is mediated in a Myeloid differentiation primary response 88 (MyD88)-dependent fashion, and activates NF-κB and IRF7, which results in induction of inflammatory cytokines and type I interferon, respectively (Kawai and Akira. 2011).
MyD88-dependent IRF7 activation in pDCs is mediate by activation of IRAK1, TRAF6, TRAF3, and IKKα and is facilitate by IFN-inducible Viperin expressed in the lipid body (Kawai and Akira. 2011).
IRF7, which is constitutively expresse by pDCs, binds MyD88 and forms a multiprotein signalling complex with IRAK4, TRAF6, TRAF3, IRAK1 and IKKα (Kawai and Akira. 2008). In this complex, IRF7 becomes phosphorylate by IRAK1 and/or IKKα, dissociates from the complex and translocates into the nucleus to induce transcription of type I IFN by binding to its promoter proximal region (Kawai and Akira. 2008, Génin et al. 2009).
Signalling initiated by TLR8 engagement with ssRNAs in endosomes is also mediated the MyD88-dependent pathway culminating in synthesis and release of proinflammatory mediators, such as TNF-α via NF-κB activation (Tanji et al. 2015).

How it is measured or detected:
In general, quantification of TLR7/8 activation can be done by:
- Reporter gene assay
- ELISA
Measurement of transcriptional activation of human TLR and NF-κB-luciferase co-transfected cells
HEK293 cells were transiently co-transfected with human TLR7 and a NF-κB-luciferase reporter. The cells were incubated for 48 hours following transfection and then stimulated with various concentrations of resiquimod or imiquimod. Luciferase activity was measured 48h post-stimulation and the results are reported as fold-increase in luciferase production relative to medium control (Gibson et al. 2002). Likewise, resiquimod (0.001-10 µg/mL) induced NF-κB activation in HEK293 cells transfected with human TLR7 or human TLR8 and a NF-κB-luciferase reporter is detected in the same manner (Jurk et al. 2002).
Measuring of cytokine levels in supernatants
IFN-α in cell-free supernatants collected after stimulation of human PBMC and/or pDC-enriched cells by imidazoquinoline derivatives is detected by ELISA (Gibson et al. 2002).
TNF-α and IL-6 in cell-free supernatants collected after stimulation of mDCs by RNA-LL37 are measured by ELISA (Ganguly et al. 2009).

Taxonomic applicability:
TLR7 and TLR8 are conserved among humans and mice (Gupta et al. 2016). In addition, these molecules are also conserved among humans and rhesus monkeys.
Alignment of amino acid residues between human toll-like receptor 7 (NP_057646.1) and murine toll-like receptor 7 (NP_573474.1, NP_001277684.1, NP_001277685.1, NP_001277686.1, NP_001277687.1, XP_006528776.1, XP_011246087.1 and XP_011246088.1) was 80.74-80.76% identification. Murine TLR7 proteins have 1050 or 1053 amino acids. Human and rhesus toll-like receptor 7 (NP_001123898.1) was 98.00% identification. Rhesus TLR7 protein has 1049 amino acid residues.
In addition, alignment of amino acid residues between human toll-like receptor 8 (NP_619542.1) and murine toll-like receptor 8 (NP_001300689.1) was 70.97% identification. Likewise, human and rhesus toll-like receptor 8 (NP_001123899.1) was 96.73% identification. Murine and rhesus TLR8 referred here have 1029 and 1039 amino acids residues, respectively.
Studies of DC subsets isolated from humans and mice have revealed that TLRs have distinct expression patterns. TLR7 is expressed in freshly isolated human pDCs, whereas TLR8 is expressed in CD11c+ human myeloid DCs (mDCs). In some studies, TLR7 expression was detected on both pDCs and mDCs, whereas other reports showed that TLR7 was exclusively expressed in pDCs (Iwasaki and Medzhitov. 2004).
In mice, CD4+ dendritic cells (DC), CD4/CD8 double negative DC and pDC express TLR7. All splenic DC subsets express TLR8. Moreover, mouse CD8α+ DCs lack TLR7 expression and fail to respond to TLR7 agonists. (Iwasaki and Medzhitov. 2004).

References:
- Akira, S., Uematsu, S. and Takeuchi, O. (2006). Pathogen recognition and innate immunity. Cell 124(4): 783-801.
- Blasius, A.L. and Beutler, B. (2010). Intracellular toll-like receptors. Immunity 32(3), 305-315.
- Chuang, T.H. and Ulevitch R.J. (2000). Cloning and characterization of a sub-family of human toll-like receptors: hTLR7, hTLR8 and hTLR9. European cytokine network 11(3), 372-378.
- Diaz, M.O., Bohlander, S. and Allen, G. (1993). Nomenclature of the human interferon genes. Journal of interferon research 13(3), 243-244.
- Ganguly, D., Chamilos, G., Lande, R., Gregorio, J., Meller, S., Facchinetti, V., Homey, B., Barrat, F.J., Zal, T. and Gilliet, M. (2009). Self-RNA-antimicrobial peptide complexes activate human dendritic cells through TLR7 and TLR8. Journal of experimental medicine 206(9), 1983-1994.
- Génin, P., Lin, R., Hiscott, J. and Civas, A. (2009). Differential regulation of human interferon A gene expression by interferon regulatory factor 3 and 7. Molecular and cellular biology 29(12), 3435-3450.
- Gibson, S.J., Lindh, J.M., Riter, T.R., Gleason, R.M., Rogers, L.M., Fuller, A.E., Oesterich, J.L., Gorden, K.B., Qiu, X., McKane, S.W., Noelle, R.J., Kedl, R.M., Fitzgerald-Bocarsly, P. Tomai, M.A. and Vasilakos, J.P. (2002). Plasmacytoid dendritic cells produce cytokines and mature in response to the TLR7 agonists, imiquimod and resiquimod. Cellular immunology 218(1-2), 74-86.
- Gilliet, M., Cao, W. and Liu, Y.J. (2008). Plasmacytoid dendritic cells: sensing nucleic acids in viral infection and autoimmune diseases. Nature reviews immunology 8(8), 594-606.
- Gupta, C.L., Akhtar, S., Sayyed, U., Pathak, N. and Bajpai P. (2016). In silico analysis of human toll-like receptor 7 ligand binding domain. Biotechnology and applied biochemistry 63(3), 441-450.
- Hänsel, A., Günther, C., Ingwersen, J., Starke, J., Schmitz, M., Bechmann, M., Meurer, M., Rieber, E.P. and Schäkel, K. (2011). Human slan (6-sulfoLacNAc) dendritic cells are inflammatory dermal dendritic cells in psoriasis and drive strong TH17/TH1 T-cell responses. Journal of allergy and clinical immunology 127(3), 787-794.
- Itoh, H., Tatematsu, M., Watanabe, A., Iwano, K., Funami, K., Seya, T. and Matsumoto, M. (2011). UNC93B1 physically associates with human TLR8 and regulates TLR8-mediated signaling. PLoS One 6(12), e28500.
- Iwasaki, A. and Medzhitov, R. (2004). Toll-like receptor control of the adaptive immune responses. Nature immunology 5(10), 987-995.
- Jurk, M., Heil, F., Vollmer, J., Schetter, C., Krieg, AM., Wagner, H., Lipford, G. and Bauer, S. (2002). Human TLR7 and TLR8 independently confer responsiveness to the antiviral compound R848. Nature immunology 3(6), 499.
- Kawai, T. and Akira, S. (2008). Toll-like receptor and RIG-I-like receptor signaling. Annals of the New York academy of sciences 1143, 1-20.
- Kawai, T. and Akira, S. (2010). The role of pattern-recognition receptors in innate immunity:update on toll-like receptors. Nature immunology 11(5), 373-384.
- Kawai, T. and Akira, S. (2011). Toll-like receptors and their crosstalk with other innate receptors in infection and immunity. Immunity 34(5), 637-650.
- Lai, C.Y., Su, Y.W., Lin, K.I., Hsu, L.C. and Chuang, T.H. (2017). Natural modulators of endosomal toll-like receptor-mediated psoriatic skin inflammation. Journal of immunology research 7807313, 15 pages.
- Reizis, B., Bunin, A., Ghosh, H.S., Lewis, K.L. and Sisirak, V. (2011). Plasmacytoid dendritic cells: recent progress and open questions. Annual reviews of immunology 29, 163-183.
- Tanji, H., Ohto, U., Shibata, T., Miyake, K. and Shimizu, T. (2013). Structural reorganization of the toll-like receptor 8 dimer induced by agonistic ligands. Science 339(6126), 1426-1429.
- Tanji, H., Ohto, U., Shibata, T., Taoka, M., Yamauchi, Y., Isobe, T., Miyake, K. and Shimizu, T. (2015). Toll-like receptor 8 senses degradation products of single-stranded RNA. Nature structural and molecular biology 22(2), 109-115.
- Zhang, Z., Ohto, U., Shibata, T., Krayukhina, E., Taoka, M., Yamauchi, Y., Tanji, H., Isobe, T., Uchiyama, S., Miyake, K. and Shimizu, T. (2016). Structural analysis reveals that toll-like receptor 7 is a dual receptor for guanosine and single-stranded RNA. Immunity 45(4), 737-748.